EC 1.8.2.1, sulfite dehydrogenase (SABIO-RK enzyme)
Other names: sulfite:ferricytochrome-c oxidoreductase; sulfite cytochrome c reductase; sulfite-cytochrome c oxidoreductase; sulfite oxidase
Class: Oxidoreductases > Acting on a sulfur group of donors > With a cytochrome as acceptor

Reactions measured:
- H2O + 2 Ferricytochrome c + Sulfite <-> Sulfate + 2 Ferrocytochrome c
- H2O + 2 Cytochrome c + Sulfite <-> 2 H+ + Sulfate + 2 Reduced cytochrome c